pyruvate fermentation to acetoin

Organisms with evidence: Triticum aestivum
Source: PlantCyc 17.0

Reaction steps:
1. H+ + pyruvate => acetaldehyde + CO2 (EC 4.1.1.1; RXN-6161)
   enzyme: pyruvate decarboxylase [Zea mays], gene not recorded. Note: A pyruvate decarboxylase (PDC), catalyzing the decarboxylation of pyruvate to acetaldehyde, was isolated from roots of anaerobically treated maize seedlings. Under anaerobic conditions, the activity of this enzyme is greatly enhanced. The cytoplasmic pH is thought to regulate PDC activity: under aerobically metabolizing tissue the cytoplasmic pH renders PDC inactive; the pH of anaerobically metabolizing tissues is significantly lower and allows PDC function. Moreover, root PDC is cooperative with respect to pyruvate at physiological (anaerobic) cytoplasmic pH of 6.6, with a Hill coefficient increasing with decreasing pyruvate concentrations. This cooperative binding decreases as pH decreases rendering the enzyme less dependent upon pyruvate for activation. Potassium was shown to act as competitive inhibitor of root PDC but not phosphate.
   enzyme: pyruvate decarboxylase [Pisum sativum], encoded by PDC1; evidence: PMID 8647075. Note: A cDNA clone was isolated from anaerobically treated roots of Pisum sativum. The enzymes were also purified from one day old imbibed seeds. The cDNA was cloned in E.coli and functionally characterized.
   enzyme: pyruvate decarboxylase [Populus trichocarpa], gene not recorded; evidence: PMID 16665586. Note: ** Please note that this enzyme was characterized from Populus deltoides. An enzyme with pyruvate decarboxylase (PDC) actvity was purified from leaf veins of Populus deltoides. The enzyme was purified by ammonium sulfate precipitation and phenyl sepharose chromatography. The activity of PDC was highly localized to the viens, followed by the petioles. The PDC has a high affinity for pyruvate and rapidly decarboxylates it to acetaldehyde and CO2. The purified PDC also decarboxylates 2-ketobutyric acid.
2. 2 acetaldehyde => acetoin (RXN3O-470)
   no enzyme is linked to this step in the database
3. H+ + pyruvate + acetaldehyde => acetoin + CO2 (RXN0-2022)
   no enzyme is linked to this step in the database

Genes (1): PDC1

Identifier: PWY3O-440
Pathway class: Pyruvate Fermentation to Acetoin
Linked pathways: acetoin -> Butanediol Biosynthesis
Expected taxonomic range: Magnoliopsida; Fungi; Bacteria
References: PMID 8257682, 11029594

Summary:
Many bacterial and yeast species can ferment pyruvate to acetoin. While the principal function of pyruvate decarboxylase (PDC) is to convert pyruvate into acetaldehyde, it is well documented that a small fraction of the pyruvate is converted to acetoin, as a by-product from the hydroxyethyl-thiamin diphosphate reaction intermediate. As a matter of fact, acetoin production is thought to be an adjunct of acetadehyde production by all enzymes capable of decarboxylating pyruvate. Acetoin production by pyruvate decarboxylase from wheat was first reported in 1952 by Singer and Pensky and verified in later work. It is also well documented that the enzyme can catalyze an aldol type condensation reaction between two molecules of acetaldehyde to form acetoin [PMID 4754749, 6383467, 8257682, 8536715]. In this reaction the active acetaldehyde intermediate bound to the enzyme is condensed with a second acetaldehyde to form acetoin. This reaction is often called the carboligase activity [PMID 11029594]. Acetoin is often fermented further to 2,3-butanediol by the enzyme acetoin(diacetyl) reductase (see pathways under Butanediol Biosynthesis).
